Candidate Homo sapiens genes, from OCR of the figure and alias matching: NLRP3, IL1B, GSDMD

Caption: NLRP3 inflammasome activation following non-canonical inflammasome activation. The non-canonical inflammasome pathway is mediated by caspase-11 in mouse cell and caspase-4/caspase-5 in a human cell in response to cytoplasmic bacterial lipopolysaccharide (LPS). Caspase-4/5/11 cleaves GSDMD to initiate pyroptosis, thus leads to NLRP3 inflammasome activation. GSDMD and P2X7 receptor/Pannexin-1 have been proposed to mediate potassium efflux, which underlies the mechanism of NLRP3 inflammasome activation following non-canonical inflammasome.
Paper: Distinct Molecular Mechanisms Underlying Potassium Efflux for NLRP3 Inflammasome Activation. Ziwei Xu, et al. Front Immunol. 2020;11:609441. PMC7793832, F2
Pathway figure: NLRP3 inflammasome activation following non-canonical inflammasome activation
